Relations of Homo sapiens FGFBP1 in Comparative Toxicogenomics Database, through Pathway Commons
This database curates links between chemicals and genes. Its gene-to-gene pairs are inferred by rule, often only because both genes are linked to the same chemical, so the cited papers may not show a direct effect.

FGFBP1 has its expression controlled by TGFB1 [PMID 30165855].
FGFBP1 is affected by (-)-epigallocatechin 3-gallate [PMID 32512070]; 17beta-estradiol [PMID 30165855]; 2,2',4,4'-Tetrabromodiphenyl ether [PMID 23146750]; Arsenic [PMID 25304211]; CGP 52608 [PMID 28238834]; N(alpha)-methyl-L-tryptophan [PMID 31054353]; N-nitrosodiethylamine [PMID 21527772]; Vanadium [PMID 19000753]; aflatoxin B1 [PMID 22100608]; aldehyde [PMID 25014914]; benzo[a]pyrene [PMID 27901495]; bisphenol A [PMID 25181051, 29718440]; butanal [PMID 26079696]; calcitriol [PMID 16002434]; chloropicrin [PMID 26352163, 28476498]; cisplatin [PMID 20705681]; cyclosporin A [PMID 22147139]; dimethylarsinous acid [PMID 23487506, 23876855]; ethylparaben [PMID 37690743]; hydrogen peroxide [PMID 20044591]; malathion [PMID 37047231]; methylarsonous acid [PMID 23876855]; nickel atom [PMID 25583101]; paclitaxel [PMID 20705681]; pentanal [PMID 26079696].
FGFBP1 is affected by perfluorooctanoic acid [PMID 23146750]; progesterone [PMID 18037150]; propanal [PMID 26079696]; silicon dioxide [PMID 25895662]; sodium arsenite [PMID 23876855, 28595984, 34032870]; sulforaphane [PMID 31838189]; zoledronic acid [PMID 24714768].
FGFBP1 is in a complex with RORA.